A human disease entry

[Genes]
- SLC35A3 (solute carrier family 35 member A3)

This disease is Arthrogryposis, mental retardation, and seizures.
KEGG disease H01392
Category: Congenital malformation

Arthrogryposis, mental retardation, and seizures (AMRS) is a neuroskeletal disorder comprising autism spectrum disorder (ASD), epilepsy, and arthrogryposis. Mutations in the SLC35A3 gene are associated with AMRS. The gene encodes a UDP-GlcNAc transporter, and the mutations abolish its activity.

[Classification]
- Human diseases in ICD-11 classification > 20 Developmental anomalies > Multiple developmental anomalies or syndromes > LD26  Syndromes with limb anomalies as a major feature

[Cross-references]
- ICD-11: LD26.41
- OMIM: 615553

[References]
- Edvardson S et al. Mutations in SLC35A3 cause autism spectrum disorder, epilepsy and arthrogryposis. J Med Genet 50:733-9 (2013) doi:10.1136/jmedgenet-2013-101753
